Rv0302 regulon
Mycobacterium tuberculosis H37Rv, CoryneRegNet 7

Regulator gene: transcriptional regulator

Activated targets (1):
- Rv0302, transcriptional regulator: site CGCGTTCGATCC, experimental (Minch et al. 2015), PMID 25581030

Repressed targets (5):
- Rv0093c, membrane protein: site GACGGATTGCTCCA and GACGGATTGCTCCA, experimental (Minch et al. 2015), PMID 25581030
- Rv0807, hypothetical protein: site GATGGATCCACCGA, experimental (Minch et al. 2015), PMID 25581030
- gmdA (Rv1511), GDP-D-mannose dehydratase GmdA: site GACGGAGTGCTCACT, experimental (Minch et al. 2015), PMID 25581030
- ceoB (Rv2691), TRK system potassium uptake protein CeoB: site GATGGCGCCGTTGATC, experimental (Minch et al. 2015), PMID 25581030
Operon starting at Rv3790
  - embA (Rv3794), arabinosyltransferase A: site GACGGCGAGATCCGT, experimental (Minch et al. 2015), PMID 25581030
